Transport systems of one family in the Transporter Classification Database (P-P-bond-hydrolysis-driven transporters).

The pullulanase secretion systemGram-negative bacteriaPulC-O and PulS of Klebsiella pneumoniae
Substrates: protein
Proteins: pulC (P15643) - Type II secretion system protein C - Klebsiella pneumoniae - 1 TMS - Cell inner membrane / Single-pass membrane protein; pulE (P15645) - Type II secretion system protein E - Klebsiella pneumoniae - Cytoplasm; pulF (P15745) - Type II secretion system protein F - Klebsiella pneumoniae - 3 TMS - Cell inner membrane / Multi-pass membrane protein; pulG (P15746) - Type II secretion system core protein G - Klebsiella pneumoniae - 1 TMS - Cell inner membrane / Multi-pass membrane protein; pulH (P15747) - Type II secretion system protein H - Klebsiella pneumoniae - 1 TMS - Cell inner membrane / Multi-pass membrane protein; pulI (P15748) - Type II secretion system protein I - Klebsiella pneumoniae - 1 TMS - Cell inner membrane / Multi-pass membrane protein; pulJ (P15749) - Type II secretion system protein J - Klebsiella pneumoniae - 1 TMS - Cell inner membrane / Multi-pass membrane protein; pulK (P15750) - Type II secretion system protein K - Klebsiella pneumoniae - 1 TMS - Cell inner membrane; pulL (P15751) - Type II secretion system protein L - Klebsiella pneumoniae - Cell inner membrane; pulM (P15752) - Type II secretion system protein M - Klebsiella pneumoniae - 1 TMS; pulN (P15753) - Type II secretion system protein N - Klebsiella pneumoniae - 1 TMS - Cell inner membrane; pulO (P15754) - Prepilin leader peptidase/N-methyltransferase - Klebsiella pneumoniae - 5 TMS - Cell inner membrane / Multi-pass membrane protein
Structures: 1T92
PMIDs: 1738317, 2677007, 2129543, 2162463

The pilin secretion/fimbrial assembly system. The PilB and PilT ATPases act antagonistically in Type IV pilus function in Myxococcus xanthus. ATP binding and hydrolysis by PilT are essential for T4P extension while ATP binding and hydrolysis by PilB are essential for T4P retraction. Thus, PilB and PilT act at distinct steps in the T4P extension/retraction cycle (Jakovljevic et al., 2008).Gram-negative bacteriaPilABCDEQTU-FimTU of Pseudomonas aeruginosa
Proteins: pilA (P04739) - Type IV major pilin protein PilA - Pseudomonas aeruginosa (strain ATCC 15692 / DSM 22644 / CIP 104116 / JCM 14847 / LMG 12228 / 1C / PRS 101 / PAO1) - 1 TMS - Fimbrium; pilB (P22608) - Type IV pilus assembly ATPase PilB - Pseudomonas aeruginosa (strain ATCC 15692 / DSM 22644 / CIP 104116 / JCM 14847 / LMG 12228 / 1C / PRS 101 / PAO1) - 1 TMS - Cytoplasm; pilC (P22609) - Type IV pilus assembly protein PilC - Pseudomonas aeruginosa (strain ATCC 15692 / DSM 22644 / CIP 104116 / JCM 14847 / LMG 12228 / 1C / PRS 101 / PAO1) - 4 TMS - Cell inner membrane / Multi-pass membrane protein; pilD (P22610) - Prepilin leader peptidase/N-methyltransferase - Pseudomonas aeruginosa (strain ATCC 15692 / DSM 22644 / CIP 104116 / JCM 14847 / LMG 12228 / 1C / PRS 101 / PAO1) - 6 TMS - Cell inner membrane / Multi-pass membrane protein; pilT (P24559) - Type IV pilus retraction ATPase PilT - Pseudomonas aeruginosa (strain ATCC 15692 / DSM 22644 / CIP 104116 / JCM 14847 / LMG 12228 / 1C / PRS 101 / PAO1) - Cytoplasm; Q51528 - FimT - Pseudomonas aeruginosa - 1 TMS - Cytoplasm; pilU (Q51532) - PilU aka PA0396 - Pseudomonas aeruginosa - 1 TMS - Cytoplasm; fimU (Q59652) - FimU aka PA4550 - Pseudomonas aeruginosa - 1 TMS; pilE (Q60148) - PilE aka PA4556 - Pseudomonas aeruginosa - 1 TMS
Structures: 1PAN, 1PAO, 3JVU, 3JVV
PMIDs: 2997119, 10984043, 8330261, 8845350, 1971619, 1898929, 9224881, 8057924, 8340405, 9668097, 7854130, 7565109, 1676385, 7854122, 8682785

α-helical pore-forming toxin-coregulated pilus biosynthesis protein E, TcpE, of 340aas and 3TMSs with an internal repeat (Kolappan and Craig 2013).
Example: TcpE of Vibrio cholerae (P0C6C9) [γ-Proteobacteria]
Substrates: protein polypeptide chain
Protein: tcpE (P0C6C9) - Toxin coregulated pilus biosynthesis protein E - Vibrio cholerae serotype O1 (strain ATCC 39315 / El Tor Inaba N16961) - 3 TMS - Cell inner membrane / Multi-pass membrane protein
Structures: 4HHX

The Legionella secretion pathway (Lsp)/fimbrial assembly system, LspC-M (required for survival and replication in the host cell; Hales and Shuman, 1999; Rossier et al., 2004; De Buck et al., 2007)
Example: The LspC-M system of Legionella pneumophila: Prepilin peptidase, PilD (287aas; O68433) Type IV pseudopilin, LspF (126aas; Q9XD72) Type IV pseudopilin, LspG (140aas; Q9XD71) Type IV pseudopilin, LspH (161aas; Q9XD70) Type IV pseudopilin, LspI (125aas; Q9XD69) Type IV pseudopilin, LspJ (205aas; Q9XD68) Type IV pseudopilin, LspK (322aas; Q9XD67) Outer membrane secretin, LspD (730aas; Q9AGM8) ATPase, LspE (494aas;Q9AGM7) Conserved IISP protein, LspC (169aas; Q5ZX38) Conserved IISP protein, LspL (379aas; Q5ZUD0) Conserved IISP protein, LspM (156aas; Q5ZUC9) [Gram-negative Bacteria]
Proteins: pilD (O68433) - Prepilin leader peptidase/N-methyltransferase - Legionella pneumophila - 6 TMS - Cell inner membrane / Multi-pass membrane protein; Q5ZUC9 - LspM - Legionella pneumophila - 1 TMS - Cell outer membrane; Q5ZUD0 - LspL - Legionella pneumophila - 1 TMS - Cell outer membrane; Q5ZX38 - LspC - Legionella pneumophila - 1 TMS; Q9AGM7 - LspE - Legionella pneumophila - Cell outer membrane; Q9AGM8 - LspD - Legionella pneumophila - Cell outer membrane; lspK (Q9XD67) - LspK - Legionella pneumophila - 1 TMS; lspJ (Q9XD68) - LspJ - Legionella pneumophila. - 1 TMS - Cell inner membrane / Multi-pass membrane protein; lspI (Q9XD69) - LspI - Legionella pneumophila - 1 TMS - Cell inner membrane / Multi-pass membrane protein; lspH (Q9XD70) - LspH - Legionella pneumophila - 1 TMS - Cell inner membrane / Multi-pass membrane protein; lspG (Q9XD71) - LspG - Legionella pneumophila - 1 TMS - Cell inner membrane / Multi-pass membrane protein; Q9XD72 - LspF - Legionella pneumophila - 1 TMS - Cell inner membrane / Multi-pass membrane protein
PMIDs: 9529113, 10377156, 11254562, 15448271

The Leptospiral type II protein secretion system (Gsp)/fimbrial assembly system, PilD/GspCDEFGHIJKLM (Buyuktimkin and Saier 2015).
Example: PilD/GspCDEFGHIJKLM of Leptospira interrogans [Spirochaetes]
Substrates: protein polypeptide chain
Proteins: Q8F6L1 - Prepilin leader peptidase - Leptospira interrogans serogroup Icterohaemorrhagiae serovar Lai (strain 56601) - 6 TMS; Q8F3M5 - Type II secretory pathway component protein C - Leptospira interrogans serogroup Icterohaemorrhagiae serovar Lai (strain 56601) - 2 TMS; Q8F3M6 - Type II secretory pathway component protein D - Leptospira interrogans serogroup Icterohaemorrhagiae serovar Lai (strain 56601) - 3 TMS; Q8F3M7 - Type II secretory pathway ATPase protein E - Leptospira interrogans serogroup Icterohaemorrhagiae serovar Lai (strain 56601); Q8F3M8 - Type II secretory pathway component protein F - Leptospira interrogans serogroup Icterohaemorrhagiae serovar Lai (strain 56601) - 5 TMS; Q8F3M9 - Type II secretory pathway component protein G - Leptospira interrogans serogroup Icterohaemorrhagiae serovar Lai (strain 56601) - 1 TMS; Q8F3N0 - Uncharacterized protein - Leptospira interrogans serogroup Icterohaemorrhagiae serovar Lai (strain 56601) - 2 TMS; Q8F3N1 - Uncharacterized protein - Leptospira interrogans serogroup Icterohaemorrhagiae serovar Lai (strain 56601) - 1 TMS; Q8F3N2 - Type II secretory pathway component - Leptospira interrogans serogroup Icterohaemorrhagiae serovar Lai (strain 56601) - 1 TMS; Q8F3N3 - Type II secretion pathway related protein etpK-like protein - Leptospira interrogans serogroup Icterohaemorrhagiae serovar Lai (strain 56601) - 2 TMS; Q8F3N4 - Actin-like ATPase involved in cell division - Leptospira interrogans serogroup Icterohaemorrhagiae serovar Lai (strain 56601) - 2 TMS; Q8F3N5 - Uncharacterized protein - Leptospira interrogans serogroup Icterohaemorrhagiae serovar Lai (strain 56601) - 1 TMS

The tri-component complex including (1) EbsA of 125 aas, homologs of which are highly conserved and widespread in diverse cyanobacteria but are not found outside this clade; (2) PilB, a 666 aa type IV fimbrial biogenesis protein, and (3) Hfq, a 70 aa host factor-1 protein. The tripartite complex of EbsA, Hfq, and the ATPase homolog PilB (formerly called T2SE) are all three required for the assembly of the hairlike type IV pili (T4P) appendages, for DNA competence, and for exoproteome formation in addition to its role in biofilm self-suppression (Yegorov et al. 2021).
Substrates: protein
Proteins: BAD80212.1 - type IV pilus assembly protein PilB - Synechococcus elongatus PCC 6301; UOW74469.1 - host factor-I protein - Synechococcus elongatus PCC 6311; WP_011242990.1 - type IV pilus biogenesis protein EbsA - Synechococcus elongatus

This is The Outer Membrane Protein Secreting Main Terminal Branch (MTB) Family (TC 3.A.15).